GRK group
Rattus norvegicus, Phospho.ELM

Substrates and sites (1):
- P15823: S404 SLERSQSRKDSLDDSGSCMSG; S408 SQSRKDSLDDSGSCMSGTQRT; S410 SRKDSLDDSGSCMSGTQRTLP; PMID 9353340
